# Outer dynein arm-docking complex
Organism: Homo sapiens
Complex Portal accession: CPX-2626
Also called: ODA-DC complex

Mediates outer dynein arms (ODA) binding onto the doublet microtubule. The cilial/flagellar axoneme consists of 96nm repeat units, each of which contains four identical outer dynein arms and six unique inner dynein arms arranged in two rows along the length of the A-tubule. The dynein motors walk along the neighboring B-tubule to generate interdoublet sliding, which is transferred into bending by interdoublet linkers that resist the sliding. The Calaxin subunit may act to modulate complex activity depending on Ca2+ concentration and to stabilise its interaction with the doublet microtubule.

Gene Ontology: outer dynein arm assembly (GO:0036158); cilium (GO:0005929); flagellated sperm motility (GO:0030317); cilium movement (GO:0003341); axoneme (GO:0005930)

Components:
ODAD3 (Outer dynein arm-docking complex subunit 3, UniProt A5D8V7)
ODAD2 (Outer dynein arm-docking complex subunit 2, UniProt Q5T2S8)
ODAD1 (Outer dynein arm-docking complex subunit 1, UniProt Q96M63)
ODAD4 (Outer dynein arm-docking complex subunit 4, UniProt Q96NG3)
CLXN (Calaxin, UniProt Q9HAE3)

Evidence: biological system reconstruction evidence based on inference from background scientific knowledge used in manual assertion (ECO:0005547)
References: PMID 35006274, PMID 25192045